Regulon: PyrR regulon
Organism: Clostridium tetani E88
Source: RegPrecise 3
Regulator type: RNA regulatory element
Size: 3 genes in 3 operons
Method: comparative genomics reconstruction; positions are relative to the first gene's start codon
Biological process: Pyrimidine metabolism
Effector: PyrR
Regulator family: RF00515
Regulog: PyrR - Clostridiaceae

Regulated operons:
Operon pyrP
  Element: ATATACTTTTAAATT... at -21 (score 30.2)
  pyrP (CTC01612): Uracil permease
Operon pyrR
  Element: TAAATCCTTTAAAGT... at -91 (score 41.3)
  pyrR (CTC01613): Uracil phosphoribosyltransferase (EC 2.4.2.9) / Pyrimidine operon regulatory protein PyrR
Operon pyrB
  Element: TAAAGCCTTTAAAAA... at -146 (score 54.5)
  pyrB (CTC02384): Aspartate carbamoyltransferase (EC 2.1.3.2)
